Propanoyl-CoA + Acceptor = Propenoyl-CoA + Reduced acceptor ( Propanoate metabolism )
Source: INOH, through Pathway Commons. Organism: Homo sapiens.
Genes (2): ACAD11, ACADM
Small molecules (4): acceptor; acryloyl-CoA; hydrogen donor; propionyl-CoA
The pairs below are inferred automatically from reactions and complexes. Any citations are for those, not for the pair itself. Where INOH names a whole class, such as kinases, every member is listed, tested or not.

Binary relations derived from the pathway's reactions:
Each of acceptor, acryloyl-CoA, propionyl-CoA, hydrogen donor is consumed under control of ACAD11, ACADM.
acceptor is used to produce acryloyl-CoA; hydrogen donor [PMID 423207, 1976062, 8301571, 14004224, 14257634, 15734728].
acryloyl-CoA is used to produce acceptor, propionyl-CoA.
propionyl-CoA is used to produce acryloyl-CoA, hydrogen donor.
hydrogen donor is used to produce acceptor [PMID 3107223, 3931955, 6406469, 9378846, 10027795, 11050152 and 4 more]; propionyl-CoA.
Each of ACAD11, ACADM controls production of acceptor, acryloyl-CoA, hydrogen donor, propionyl-CoA.
acceptor reacts with propionyl-CoA.
acryloyl-CoA reacts with hydrogen donor.